A drug

[Properties]
* Formula: (C5H10NOS2)2. TcN
* Exact mass: 440.9501
* Mol weight: 440.55

[Efficacy]
* Diagnostic (coronary artery disease)

This drug is Technetium Tc 99m nitridocade (USAN).
KEGG drug D06040
Also called: Cisnoet (TN)

[Comment]
* For in-vivo diagnosis of coronary artery disease

[Cross-references]
* CAS: 131608-78-1
* PubChem: 47207698
* LigandBox: D06040
